AsaB, Hydroxylase (MITE MITE0000298; uniprot B8N0E7, genpept EED55030.1)

Organism: Aspergillus flavus NRRL3357
Cluster: aspergillic acid (MIBiG BGC0001516)
Pathway proceeds from deoxyaspergillic acid formed by AsaC, to aspergillic acid via hydroxylation by AsaD, and further to hydroxyaspergillic acid through AsaB. A defining property of aspergillic acid is its ability to chelate ferric iron (Fe3+)

Reaction 1: hydroxylation. Hydroxylation of aspergillic acid to hydroxyaspergillic acid
  CCC(C)c1cnc(CC(C)C)c(=O)n1O => CCC(C)(O)c1cnc(CC(C)C)c(=O)n1O (Aliphatic hydroxylation - Hydroxylation of aspergillic acid to hydroxyaspergillic acid)
  reaction SMARTS: [#6:1]-[#6:2](-[#6:4]-[#6:5]1:[#6:15](=[#8:16]):[#7:13](-[#8:14]):[#6:8](-[#6:9](-[#6:11]-[#6:12])-[#6:10]):[#6:7]:[#7:6]:1)-[#6:3]>>[#6:1]-[#6:2](-[#6:4]-[#6:5]1:[#6:15](=[#8:16]):[#7:13](-[#8:14]):[#6:8](-[#6:9](-[#6:11]-[#6:12])(-[#8])-[#6:10]):[#6:7]:[#7:6]:1)-[#6:3]
  evidence: Knock-out studies; doi:10.1016/j.fgb.2018.04.009

References: doi:10.1016/j.fgb.2018.04.009, doi:10.1038/s41598-025-22432-1, doi:10.3389/ffunb.2022.1029195